Threonine anaerobic catabolism gene cluster (SEED subsystem)

A scenario is the conversion of a defined substrate into a defined product. Each reaction list is pooled over the scenarios named above it and their alternative paths, so a single conversion may use only some of its reactions.

Scenario: Threonine to Propanoate
  L-Threonine => NH3 + 2-Oxobutyrate (EC 4.3.1.19)
  CoA + 2-Oxobutyrate <=> Formate + Propionyl-CoA (EC 2.3.1.-, 2.3.1.54)
  ATP + Propionate <=> ADP + Propionyl phosphate (EC 2.7.2.1, 2.7.2.15)
  O2 + Phosphate + 2-Oxobutyrate => H2O + CO2 + Propionyl phosphate (EC 1.2.3.-)

Scenario: Threonine to PropanoylCoA
  L-Threonine => NH3 + 2-Oxobutyrate (EC 4.3.1.19)
  CoA + 2-Oxobutyrate <=> Formate + Propionyl-CoA (EC 2.3.1.-, 2.3.1.54)
  ATP + Propionate <=> ADP + Propionyl phosphate (EC 2.7.2.1, 2.7.2.15)